Serine/threonine-protein kinase PLK4 (gene PLK4, UniProt A2VDZ4, BMDBP01184)

Organism: Bos taurus
Type: enzyme
EC: 2.7.11.21
General function: Involved in ATP binding
Specific function: Serine/threonine-protein kinase that plays a central role in centriole duplication. Able to trigger procentriole formation on the surface of the parental centriole cylinder, leading to the recruitment of centriole biogenesis proteins such as SASS6, CENPJ/CPAP, CCP110, CEP135 and gamma-tubulin. When overexpressed, it is able to induce centrosome amplification through the simultaneous generation of multiple procentrioles adjoining each parental centriole during S phase. Phosphorylates 'Ser-151' of FBXW5 during the G1/S transition, leading to inhibit FBXW5 ability to ubiquitinate SASS6. Its central role in centriole replication suggests a possible role in tumorigenesis, centrosome aberrations being frequently observed in tumors. Also involved in deuterosome-mediated centriole amplification in multiciliated that can generate more than 100 centrioles. Also involved in trophoblast differentiation by phosphorylating HAND1, leading to disrupt the interaction between HAND1 and MDFIC and activate HAND1. Phosphorylates CDC25C and CHEK2. Required for the recruitment of STIL to the centriole and for STIL-mediated centriole amplification (By similarity).

Associated metabolites
ADP